MNXR133573: methylamine dehydrogenase (amicyanin)

Reaction: Reduced acceptor (MNXM1102420) + 10-Aminodecanal (MNXM165509) + NH4(+) (MNXM729302) = 1,10-Diaminodecane (MNXM165404) + Acceptor (MNXM8975) + H2O (WATER)
Not balanced or not checked.
Compounds:
- Reduced acceptor (MNXM1102420; sabiorkM:3063)
- 10-Aminodecanal (MNXM165509; sabiorkM:22975), C10H21NO, charge 0, SMILES NCCCCCCCCCC=O
- NH4(+) (MNXM729302; chebi:28938), H4N, charge 1, SMILES [H][N+]([H])([H])[H]
- 1,10-Diaminodecane (MNXM165404; sabiorkM:22962), C10H24N2, charge 0, SMILES NCCCCCCCCCCN
- Acceptor (MNXM8975; keggC:C00028)
- H2O (WATER; mnx:WATER), H2O, charge 0, SMILES [H]O[H]
EC numbers: 1.4.9.1 (methylamine dehydrogenase (amicyanin))

The same reaction in each source database:
- SABIO-RK 7951: H2O + Acceptor + 1,10-Diaminodecane = NH3 + Reduced acceptor + 10-Aminodecanal
